# F-actin capping protein complex
Organism: Drosophila melanogaster
Complex Portal accession: CPX-2828

Caps the barbed end of the actin filament in a Ca(2+)-independent manner thereby blocking the exchange of subunits at these ends. The complex is an essential component for the reconstitution of movement powered by actin polymerization and is important for actin assembly and cell motility.

Gene Ontology: F-actin capping protein complex (GO:0008290); actin cytoskeleton (GO:0015629); actin filament binding (GO:0051015); barbed-end actin filament capping (GO:0051016)

Components:
1. cpb (F-actin-capping protein subunit beta, UniProt P48603)
2. cpa (F-actin-capping protein subunit alpha, UniProt Q9W2N0)

Evidence: biological system reconstruction evidence based on inference from background scientific knowledge used in manual assertion (ECO:0005547)
References: PMID 21525075, PMID 24788460